Caption: The figure illustrates the mechanisms by which ISL exerts its antitumor effects in gastric cancer. ISL-17, a synthetic derivative of ISL, inhibits tumor proliferation by inducing G2/M cell cycle arrest, promoting apoptosis, increasing ROS production, and enhancing autophagy. ISL downregulates GRP78 expression and inhibits the PI3K/AKT/mTOR signaling pathway, thereby modulating the TME, suppressing the self-renewal capacity of gastric cancer stem cells, and inactivating CAFs. In addition, ISL impairs energy metabolism by inhibiting GLUT4-mediated glucose uptake and interfering with both OXPHOS and glycolysis. Through the PDHK1/PGC-1α axis, ISL induces energy collapse and ROS accumulation, highlighting its multi-targeted antitumor potential
Paper: Correction: Targeting digestive system cancers with isoliquiritigenin: a comprehensive review of antitumor mechanisms. Zhichun Li, et al. Front Pharmacol. 2025 Oct 22;16(NA). PMC12587428, F3
Pathway figure: Figure illustrates the mechanisms by which ISL exerts its antitumor effects in gastric cancer
